Category: Nucleoli fibrillar center;Nucleoplasm
Organism: Homo sapiens
Source: HPA subcellular, main location

Members (49):
1. ALDOC, APEX2, ATOSB, BEND7, BORA, BTBD10, CAMK4, CASP7, CCDC127, CHD1, COA4, CRX, DUSP11, EEF1D, FAM111A, GAR1, HDGFL1, JAZF1, KBTBD2, KMT5B, LEO1, MON2, NFIB, NFIC, ORC6, PAK6, PCP4, PHF21B, POLR1C, POLR1E, POLR1G, POLR2F, RAE1, SAMD14, SAP30L, SMARCA5, TAF1C, TBCK, THYN1, TIAM2, TMEM177, TOP1, TOX, WDR33, ZBTB37, ZFHX4, ZNF154, ZNF280C, ZNF689